Schematic illustrating hormonal regulation of the endometrial luteolytic mechanism and antiluteolytic effects of the conceptus on the endometrium in the ovine uterus
Conceptus signals for establishment and maintenance of pregnancy. Thomas E Spencer, et al. Reprod Biol Endocrinol. 2004;2:49-49. PMC471568, F1

Schematic illustrating hormonal regulation of the endometrial luteolytic mechanism and antiluteolytic effects of the conceptus on the endometrium in the ovine uterus. During estrus and metestrus, oxytocin receptors (OTR) are present on the uterine lumenal epithelium (LE) and superficial ductal glandular epithelium (sGE), because estrogen (E) levels are high and increase expression of estrogen receptor alpha (ERα) and OTR. The progesterone receptor (PR) is present, but low systemic levels of progesterone result in insufficient numbers of activated PR to suppress ERα and OTR synthesis. During early diestrus, endometrial ERα and estrogen are low, but progesterone levels begin to increase with formation of the CL. Progesterone acts through the PR to suppress ERα and OTR synthesis for 8 to 10 days. Continuous exposure of the endometrium to progesterone eventually down-regulates PR gene expression in the endometrial luminal epithelium (LE) by Days 11 to 12 of the estrous cycle. The loss of PR terminates the progesterone block to ERα and OTR formation. Thus, ERα appears on Days 11 to 12 post-estrus, which is closely followed by OTR on Days 13 and 14. The increase in OTR expression is facilitated by increasing secretion of estrogen by ovarian follicles. In both cyclic and pregnant sheep, oxytocin (OT) is released from the posterior pituitary and corpus luteum beginning on Day 9. In cyclic sheep, OT binds to OTR on the endometrial epithelium and increases release of luteolytic pulses of prostaglandin F2α (PGF2α) to regress the CL through a COX-2 pathway. In pregnant sheep, inteferon tau (IFNτ) is synthesized and secreted by the elongating conceptus beginning on Day 10 of pregnancy. IFNτ binds to Type I IFN receptors (IFNAR) on the endometrial LE and inhibits transcription of the ERα gene through a signaling pathway involving IFN regulatory factor 2 (IRF-2). These actions of IFNτ on the ERα gene prevent OTR formation, thereby maintaining the CL and progesterone production. Legend: E, estrogen; ERα, estrogen receptor alpha; IFNτ, interferon tau; IRF-2, interferon regulatory factor two; OT, oxytocin; OTR, oxytocin receptor; P, progesterone; PGF2α, prostaglandin F2 alpha; PR, progesterone receptor.
